Ortholog: integrator complex subunit 15
KEGG ortholog K28449
Symbol: INTS15

[Genes in model organisms]
- Homo sapiens (human): INTS15
- Drosophila melanogaster (fruit fly): CG5274
